SynGO synapse annotation of Cplx3
GO-CAM causal activity model. Organism: Mus musculus.
Rationale: Conclusion: "Our study supports the growing consensus that Cplxs (Cplx3 in RBs and Cplx1 and Cplx2 at conventional synapses) act to stabilize fully primed vesicles in a release-ready state and to suppress unregulated Ca2+-dependent spontaneous and asynchronous release of immature vesicles at early stages of the priming process." Electrophysiological recordings in mouse retina tissue analyzing wildtype- and Complexin-3 KO mice. Mouse retinal bipolar cells only express Complexin-3 and are therefore a good synapse to study the function of this protein (it is known that Complexins are partially redundant and can compensate for the loss of one isoform). The study demonstrates a loss of phasic release (reduced EPSC amplitude; Fig.1), increase in spontaneous release (mEPSC frequency Fig.2+6) and asynchronous release (Fig. 7). Impaired phasic release was manifested both in a reduced functional RRP and in an increased EPSC latency. The diminished functional RRP likely resulted from the absence of a facilitatory effect of Cplx3 on Ca2+-dependentexocytosis (Fig. 4) rather than from physical vesicle depletion as assessed by electron microscopy (Fig. S1).. Experimental description: Retinas from dark-adapted Cplx3-/-, littermate Cplx3+/+, or C57B6 mice (1-6 months old) (Reim et al., 2009) were isolated...
Gene products: Cplx3

Annotated activities:
1. activity of Cplx3 [PMID 27239031]
   part of: regulation of synaptic vesicle fusion to presynaptic active zone membrane (occurs in photoreceptor ribbon synapse) [PMID 27239031]